Pathway figure: Mediators via JNK/MAPK signal pathway and miR-155 expression
Paper: Ethyl Acetate Fraction from Hedyotis diffusa plus Scutellaria barbata Exerts Anti-Inflammatory Effects by Regulating miR-155 Expression and JNK Signaling Pathway. Yuan Xu, et al. Evid Based Complement Alternat Med. 2018;2018:3593408. PMC5872671, Figure 7

Caption: Potential molecular mechanisms by EA11 may prevent inflammation. EA11 may dual-regulate pro-and anti-inflammatory mediators via JNK/MAPK signal pathway and miR-155 expression to rebalance internal environment.
